Arabinose
Homo sapiens, Comparative Toxicogenomics Database, MeSH D001089

Effects on cell and tissue processes:
- [potassium bromate affects regulation of cellular metabolic process] which results in increased abundance of Arabinose, in Kidney Tubules, Proximal, Cell Line (PMID 30559759)
